Possible Homo sapiens genes, matched automatically to the figure's text: EDA, COCH, GLA

Caption: Putative biosynthetic pathway of PUFAs in Mortierella alpina 1S-4. OA, oleic acid; LA, linoleic acid; ALA, α-linolenic acid; GLA, γ-linolenic acid; SDA, stearidonic acid; EDA, n-9 eicosadienoic acid; DGLA, dihomo-γ-linolenic acid; ETA, n-3 eicosatetraenoic acid; MA, Mead acid. Open and black arrows indicate elongase and desaturase reactions, respectively.
Paper: Establishment of Agrobacterium tumefaciens-Mediated Transformation of an Oleaginous Fungus, Mortierella alpina 1S-4, and Its Application for Eicosapentaenoic Acid Producer Breeding . Akinori Ando, et al. Appl Environ Microbiol. 2009 Sep;75(17):5529-5535. PMC2737901, F1
Pathway figure: Putative biosynthetic pathway of PUFAs in Mortierella alpina 1S-4
